A biochemical reaction

Equation
Propanoyl-CoA + Glyoxylate <=> L-erythro-3-Methylmalyl-CoA

Compounds
Glyoxylate (C00048, C2H2O3)
Propanoyl-CoA (C00100, C24H40N7O17P3S)
L-erythro-3-Methylmalyl-CoA (C06027, C26H42N7O20P3S)

Substrate-product pairs
Glyoxylate / L-erythro-3-Methylmalyl-CoA (RC00311)
Propanoyl-CoA / L-erythro-3-Methylmalyl-CoA (RC00407)

Pathways
Glyoxylate and dicarboxylate metabolism (map00630)
C5-Branched dibasic acid metabolism (map00660)
Other carbon fixation pathways (map00720)
Metabolic pathways (map01100)
Microbial metabolism in diverse environments (map01120)
Carbon metabolism (map01200)

Modules
Ethylmalonyl pathway (M00373)
3-Hydroxypropionate bi-cycle (M00376)
Methylaspartate cycle (M00740)

The reaction described above: L-erythro-3-methylmalyl-CoA glyoxylate-lyase (propanoyl-CoA-forming)
KEGG reaction R00934

Enzymes
malyl-CoA lyase (EC 4.1.3.24)

Orthologs
malyl-CoA/(S)-citramalyl-CoA lyase (mcl, K08691)
beta-methylmalyl-CoA/(S)-malyl-CoA lyase (mcl, K19281)

Cross-references
RHEA: 38262

References
Herter S et al. L-Malyl-coenzyme A lyase/beta-methylmalyl-coenzyme A lyase from Chloroflexus aurantiacus, a bifunctional enzyme involved in autotrophic CO(2) fixation. J Bacteriol 184:5999-6006 (2002) PMID:12374834
